MNXR176977: RXN-7664.c

Reaction: geranylgeranyl-chlorophyll a (MNXM1107451) + H(+) (MNXM1) + NADPH (MNXM738702) = dihydroGG-chl a (MNXM511441) + NADP(+) (MNXM5)
Mass and charge balanced.
Compounds:
- geranylgeranyl-chlorophyll a (MNXM1107451; chebi:64668), C55H66MgN4O5, charge 0, SMILES C=CC1=C2C=C3C(C)=C(CC)C4=[N+]3[Mg-2]35N2C(=C1C)C=C1[C@@H](C)[C@H](CCC(=O)OC/C=C(\C)CC/C=C(\C)CC/C=C(\C)CCC=C(C)C)C(=[N+]13)C1=C2C(=C(C)C(=C4)N25)C(=O)[C@@H]1C(=O)OC
- H(+) (MNXM1; mnx:PROTON), H, charge 1, SMILES [H+]
- NADPH (MNXM738702; chebi:57783), C21H26N7O17P3, charge -4, SMILES NC(=O)C1=CN([C@@H]2O[C@H](COP(=O)([O-])OP(=O)([O-])OC[C@H]3O[C@@H](N4C=NC5=C4N=CN=C5N)[C@H](OP(=O)([O-])[O-])[C@@H]3O)[C@@H](O)[C@H]2O)C=CC1
- dihydroGG-chl a (MNXM511441; seedM:cpd24684), C55H68MgN4O5, charge 0, SMILES C=CC1=C2C=C3C(C)=C(CC)C4=[N+]3[Mg-2]35N2C(=C1C)C=C1[C@@H](C)[C@H](CCC(=O)OC/C=C(\C)CCC[C@H](C)CC/C=C(\C)CCC=C(C)C)C(=[N+]13)C1=C2C(=C(C)C(=C4)N25)C(O)=C1C(=O)OC
- NADP(+) (MNXM5; chebi:58349), C21H25N7O17P3, charge -3, SMILES NC(=O)C1=CC=C[N+]([C@@H]2O[C@H](COP(=O)([O-])OP(=O)([O-])OC[C@H]3O[C@@H](N4C=NC5=C4N=CN=C5N)[C@H](OP(=O)([O-])[O-])[C@@H]3O)[C@@H](O)[C@H]2O)=C1
EC numbers: 1.3.1.-

The same reaction in each source database:
- ModelSEED rxn24358 (RXN-7664.c): NADPH + H+ + GG-chl a = NADP + dihydroGG-chl a
- ModelSEED rxn24359 (RXN-7664.d): NADPH + H+ + GG-chl a = NADP + dihydroGG-chl a
